Reaction: NADP(+) + 12-methyl-3-hydroxy-tetra-decanoyl-ACP = NADPH + 12-methyl-3-oxo-tetra-decanoyl-ACP
Not balanced or not checked.
Compounds:
- NADP(+) (MNXM5; chebi:58349), C21H25N7O17P3, charge -3, SMILES NC(=O)C1=CC=C[N+]([C@@H]2O[C@H](COP(=O)([O-])OP(=O)([O-])OC[C@H]3O[C@@H](N4C=NC5=C4N=CN=C5N)[C@H](OP(=O)([O-])[O-])[C@@H]3O)[C@@H](O)[C@H]2O)=C1
- 12-methyl-3-hydroxy-tetra-decanoyl-ACP (MNXM9682; seedM:cpd11513)
- NADPH (MNXM738702; chebi:57783), C21H26N7O17P3, charge -4, SMILES NC(=O)C1=CN([C@@H]2O[C@H](COP(=O)([O-])OP(=O)([O-])OC[C@H]3O[C@@H](N4C=NC5=C4N=CN=C5N)[C@H](OP(=O)([O-])[O-])[C@@H]3O)[C@@H](O)[C@H]2O)C=CC1
- 12-methyl-3-oxo-tetra-decanoyl-ACP (MNXM9684; seedM:cpd11512)

The same reaction in each source database:
- ModelSEED: NADPH + H+ + 12-methyl-3-oxo-tetra-decanoyl-ACP = NADP + 12-methyl-3-hydroxy-tetra-decanoyl-ACP

Names: 12-methyl-3-oxo-tetra-decanoyl-ACP:NADP+ oxidoreductase
EC numbers: 1.1.1.0
Source identifiers: ModelSEED rxn05376
MetaNetX MNXR134873
